# Carmustine
KEGG compound C06873
Also called: Bischloroethyl nitrosourea; BCNU

## Properties
* Formula: C5H9Cl2N3O2
* Exact mass: 213.0072
* Mol weight: 214.05

## Comment
* Same as: D00254

## Cross-references
* CAS: 154-93-8
* PubChem: 9090
